Organism: Caldanaerobacter subterraneus subsp. tengcongensis (strain DSM 15242 / JCM 11007 / NBRC 100824 / MB4) (Thermoanaerobacter tengcongensis)

Sub-pathway: L-glutamate 5-semialdehyde from L-glutamate
Step 1 of 2: Glutamate 5-kinase, gene proB (TTE1277), UniProt Q8RAE6, EC 2.7.2.11
  L-glutamate + ATP = L-glutamyl 5-phosphate + ADP [RHEA:14877]
  Location: Cytoplasm
  Function: Catalyzes the transfer of a phosphate group to glutamate to form L-glutamate 5-phosphate.
  Evidence for the pathway: by sequence model
Step 2 of 2: Gamma-glutamyl phosphate reductase, gene proA (TTE1278), UniProt Q8RAE5, EC 1.2.1.41
  L-glutamate 5-semialdehyde + phosphate + NADP(+) = L-glutamyl 5-phosphate + NADPH + H(+) [RHEA:19541]
  Location: Cytoplasm
  Evidence for the pathway: by sequence model

Pathway: L-proline biosynthesis (amino-acid biosynthesis) in Caldanaerobacter subterraneus subsp. tengcongensis (strain DSM 15242 / JCM 11007 / NBRC 100824 / MB4) (Thermoanaerobacter tengcongensis).
